A47934 biosynthetic gene cluster (DoBISCUIT) (part 3 of 3)

strain NRRL 15009

- vanXst ORF1 (A4793_00330, U82965 66891-67517, +): D-alanyl-D-alanine dipeptidase. 4.4 resistance; EC 3.4.13.22
  note: VanXst
  PMID 9751644: Homologs of the vancomycin resistance D-Ala-D-Ala dipeptidase VanX in Streptomyces toyocaensis, Escherichia coli and Synechocystis: attributes of catalytic efficiency, stereoselectivity and regulation with implications for function. (Chem Biol. , 1998) PMID 12060705: Assembling the glycopeptide antibiotic scaffold: The biosynthesis of A47934 from Streptomyces toyocaensis NRRL15009. (Proc Natl Acad Sci U S A. , 2002) Curator's comment: [PMID: 12060705](2002) Streptomyces toyocaensis NRRL15009由来A47934生合成gene clusterの同定論文。 34のORFsからなるclusterは、A47934の生合成とその調節に必要だと予測される遺伝子をすべて含む。グリコペプチド耐性を担う酵素をコードするORFsも含む。 VanXst: D-Ala-D-Ala dipeptidase clusterの5'末端にあるvanHst, vanAst, vanXstは抗生物質耐性遺伝子で、これらはペプチドグリカン層のD-Ala-D-AlaをD-Ala-D-lactateに変換してA47934にホスト耐性を与えるのに必要十分である。実験については以下の論文を引用している。 --- [PMID: 9751644](1998) ・Streptomyces toyocaensis (StoVanX) ・Escherichia coli (EcoVanX) ・Synechocystis sp. strain PCC6803 (SynVanX) におけるvanX homologsを明らかにし、D,D-dipeptidase触媒活性を検証。 StoVanXは高効率なD-Ala-D-Ala dipeptidaseであり、D-Ala-D-lactate depsipeptide活性を欠く。 Related Reference ACC Q6ZZK1 NITE Teicp2_00130 PmId PMID 17220405: Resistance to glycopeptide antibiotics in the teicoplanin producer is mediated by van gene homologue expression directing the synthesis of a modified cell wall peptidoglycan. (Antimicrob Agents Chemother. , 2007) Curator's comment: BLAST id79% Actinoplanes teichomyceticus_tcp4 Dipeptidase(VanX protein) teicoplaninの産生株A. teichomyceticus ATCC 31121における自己耐性の包括的研究。 vanHat, vanAat,

PKS Type: A: NRPS, B: TypeIII
Starter Unit: B: malonyl-CoA
Chain Length: B: 4
Sugar Unit: none
Classification: Glycopeptide(teicoplanin-type)
Activity: Antibacterial
Composition: C58H44Cl3N7O21S, A47934

References
D-Ala-D-Ala ligases from glycopeptide antibiotic-producing organisms are highly homologous to the enterococcal vancomycin-resistance ligases VanA and VanB. Marshall CG, Broadhead G, Leskiw BK, Wright GD. Proc Natl Acad Sci U S A. 94 (1997) 6480-3, PMID 9177243
Homologs of the vancomycin resistance D-Ala-D-Ala dipeptidase VanX in Streptomyces toyocaensis, Escherichia coli and Synechocystis: attributes of catalytic efficiency, stereoselectivity and regulation with implications for function. Lessard IA, Pratt SD, McCafferty DG, Bussiere DE, Hutchins C, Wanner BL, Katz L, Walsh CT. Chem Biol. 5 (1998) 489-504, PMID 9751644
Molecular mechanism of VanHst, an alpha-ketoacid dehydrogenase required for glycopeptide antibiotic resistance from a glycopeptide producing organism. Marshall CG, Zolli M, Wright GD. Biochemistry. 38 (1999) 8485-91, PMID 10387095
Assembling the glycopeptide antibiotic scaffold: The biosynthesis of A47934 from Streptomyces toyocaensis NRRL15009. Pootoolal J, Thomas MG, Marshall CG, Neu JM, Hubbard BK, Walsh CT, Wright GD. Proc Natl Acad Sci U S A. 99 (2002) 8962-7, PMID 12060705
Comparative analysis and insights into the evolution of gene clusters for glycopeptide antibiotic biosynthesis. Donadio S, Sosio M, Stegmann E, Weber T, Wohlleben W. Mol Genet Genomics. 274 (2005) 40-50, PMID 16007453
Biosynthesis of sulfated glycopeptide antibiotics by using the sulfotransferase StaL. Lamb SS, Patel T, Koteva KP, Wright GD. Chem Biol. 13 (2006) 171-81, PMID 16492565
Crystal structure of StaL, a glycopeptide antibiotic sulfotransferase from Streptomyces toyocaensis. Shi R, Lamb SS, Bhat S, Sulea T, Wright GD, Matte A, Cygler M. J Biol Chem. 282 (2007) 13073-86, PMID 17329243
Structural basis for cofactor-independent dioxygenation in vancomycin biosynthesis. Widboom PF, Fielding EN, Liu Y, Bruner SD. Nature. 447 (2007) 342-5, PMID 17507985
The biosynthesis of teicoplanin-type glycopeptide antibiotics: assignment of p450 mono-oxygenases to side chain cyclizations of glycopeptide a47934. Hadatsch B, Butz D, Schmiederer T, Steudle J, Wohlleben W, Sussmuth R, Stegmann E. Chem Biol. 14 (2007) 1078-89, PMID 17884639
Substrate recognition and catalysis by the cofactor-independent dioxygenase DpgC. Fielding EN, Widboom PF, Bruner SD. Biochemistry. 46 (2007) 13994-4000, PMID 18004875
Not so clear on oxygen. Comment on Structural basis for cofactor-independent dioxygenation in vancomycin biosynthesis by Widboom et al. (2007), Nature (London), 447, 342-345. Stec B, Stieglitz KA. Acta Crystallogr D Biol Crystallogr. 64 (2008) 1000-2, PMID 18703850
A novel membrane protein, VanJ, conferring resistance to teicoplanin. Novotna G, Hill C, Vincent K, Liu C, Hong HJ. Antimicrob Agents Chemother. 56 (2012) 1784-96, PMID 22232274
Sulfonation of glycopeptide antibiotics by sulfotransferase StaL depends on conformational flexibility of aglycone scaffold. Shi R, Munger C, Kalan L, Sulea T, Wright GD, Cygler M. Proc Natl Acad Sci U S A. 109 (2012) 11824-9, PMID 22753479
Glycopeptide antibiotic biosynthesis. Yim G, Thaker MN, Koteva K, Wright G. J Antibiot (Tokyo). 67 (2014) 31-41, PMID 24220108
Genome Sequence of Streptomyces toyocaensis NRRL 15009, Producer of the Glycopeptide Antibiotic A47934. Kwun MJ, Hong HJ. Genome Announc. 2 (2014), PMID 25081262
Understanding the crucial interactions between Cytochrome P450s and non-ribosomal peptide synthetases during glycopeptide antibiotic biosynthesis. Peschke M, Gonsior M, Sussmuth RD, Cryle MJ. Curr Opin Struct Biol. 41 (2016) 46-53, PMID 27289043